pathway: Toluene degradation

ModelSEED model template for mycobacteria. Each reaction is followed by the functional roles that bring it into a model.

H2O + NAD + p-Hydroxybenzaldehyde <=> NADH + 2 H+ + 4-Hydroxybenzoate (rxn00957; conditional)
H2O + NADP + p-Hydroxybenzaldehyde <=> NADPH + 2 H+ + 4-Hydroxybenzoate (rxn00958; conditional)
NAD + Phenylcarbinol <=> NADH + H+ + Benzaldehyde (rxn01293; conditional)
  requires: aryl-alcohol dehydrogenase (EC 1.1.1.90)
H2O + NAD + Benzaldehyde <=> NADH + 2 H+ + Benzoate (rxn01032; conditional)
NADP + 3-Hydroxybenzyl alcohol <=> NADPH + H+ + 3-Hydroxybenzaldehyde (rxn02887; conditional)
  requires: 3-hydroxybenzyl-alcohol dehydrogenase (EC 1.1.1.97)
H2O + NADP + 3-Hydroxybenzaldehyde <=> NADPH + 2 H+ + 3-Hydroxybenzoate (rxn07481; conditional)
H2O + NAD + 3-Hydroxybenzaldehyde <=> NADH + 2 H+ + 3-Hydroxybenzoate (rxn07482; conditional)
4-Methylmuconolactone <=> 3-Methylmuconolactone (rxn03109; conditional)
3-Methylmuconolactone <=> H+ + 4-Methyl-3-oxoadipate-enol-lactone (rxn16087; gapfilling)
NADH + O2 + H+ + Tosylate <=> H2O + NAD + 4-Sulfobenzyl alcohol (rxn03593; conditional)
NAD + 4-Sulfobenzyl alcohol <=> NADH + H+ + 4-Sulfobenzaldehyde (rxn03583; conditional)
  requires: 4-(hydroxymethyl)benzenesulfonate dehydrogenase (EC 1.1.1.257)
H2O + NAD + 4-Sulfobenzaldehyde <=> NADH + 2 H+ + 4-Sulfobenzoate (rxn03584; conditional)
NADH + O2 + H+ + Tosylate <=> NAD + Sulfite + 4-Methylcatechol (rxn03606; conditional)
O2 + 4-Methylcatechol <=> 2 H+ + 3-Methyl-cis,cis-muconate (rxn03611; conditional)
  requires: catechol 1,2-dioxygenase (EC 1.13.11.1)
H+ + 3-Methyl-cis,cis-muconate <=> 3-Methylmuconolactone (rxn16091; gapfilling)
4-Methylmuconolactone <=> H+ + 3-Methyl-cis,cis-muconate (rxn03612; conditional)
H2O + E-Phenylitaconyl-CoA <=> (Hydroxymethylphenyl)succinyl-CoA (rxn03878; conditional)
NAD + (Hydroxymethylphenyl)succinyl-CoA <=> NADH + H+ + Benzoylsuccinyl-CoA (rxn03860; conditional)
  requires: 3-hydroxyacyl-CoA dehydrogenase (EC 1.1.1.35)
CoA + Benzoylsuccinyl-CoA <=> Succinyl-CoA + Benzoyl-CoA (rxn03867; conditional)
Succinyl-CoA + Benzylsuccinate <=> Succinate + Benzylsuccinyl-CoA (rxn03868; conditional)
H2O + Phenylcarbinol + Oxidizedferredoxin <=> O2 + 2 H+ + Toluol + Reducedferredoxin (rxn11959; conditional)
NADH + O2 + H+ + Toluol <=> NAD + Toluene-cis-dihydrodiol (rxn02539; conditional)
NAD + Toluene-cis-dihydrodiol <=> NADH + H+ + 3-Methylcatechol (rxn02860; conditional)
NADH + O2 + H+ + 2,4-Dichlorotoluene => NAD + 4,6-Dichloro-3-methyl-cis-1,2-dihydroxycyclohexa-3,5-diene (rxn16063; gapfilling)
NAD + 4,6-Dichloro-3-methyl-cis-1,2-dihydroxycyclohexa-3,5-diene => NADH + H+ + 4,6-Dichloro-3-methylcatechol (rxn16075; gapfilling)
O2 + 4,6-Dichloro-3-methylcatechol => 2 H+ + 3,5-Dichloro-2-methylmuconate (rxn16076; gapfilling)
H+ + 3,5-Dichloro-2-methylmuconate <=> 3,5-Dichloro-2-methylmuconolactone (rxn16077; gapfilling)
3,5-Dichloro-2-methylmuconolactone <=> H+ + Cl- + 3-Chloro-2-methyldienelactone (rxn16079; gapfilling)
3,5-Dichloro-2-methylmuconate <=> Cl- + 2-Chloro-5-methyl-cis-dienelactone (rxn16083; gapfilling)
H2O + 3-Chloro-2-methyldienelactone => H+ + 3-Chloro-2-methylmaleylacetate (rxn16082; gapfilling)
H2O + 2-Chloro-5-methyl-cis-dienelactone => H+ + 2-Chloro-5-methylmaleylacetate (rxn16084; gapfilling)
NADH + 2-Chloro-5-methylmaleylacetate <=> NAD + Cl- + 5-Methylmaleylacetate (rxn16085; gapfilling)
NADH + H+ + 5-Methylmaleylacetate => NAD + 2-Methyl-3-oxoadipate (rxn16086; gapfilling)
H2O + 4-Methyl-3-oxoadipate-enol-lactone => 4-Methyl-3-oxoadipate (rxn16088; gapfilling)
H2O + NADP + Benzaldehyde <=> NADPH + 2 H+ + Benzoate (rxn01033; conditional)
Fumarate + Toluol <=> Benzylsuccinate (rxn03877; conditional)
  requires: benzylsuccinate synthase (EC 4.1.99.11)